Curated chemical-gene interactions, Comparative Toxicogenomics Database
Organism: organism not stated

The compound results in decreased activity of protein:
- HRAS (PMID 15970518)

Compound: tipifarnib (MeSH C402769)
